Equation: Co-sirohydrochlorin + 2 H(+) = sirohydrochlorin + Co(2+)
Left side:
- Co-sirohydrochlorin [cobalt-sirohydrochlorin(8−)]: CHEBI:60049; formula C42H36CoN4O16, charge -8; SMILES C[C@@]1(CC(=O)[O-])C2=CC3=[N+]4C(=Cc5c(CC(=O)[O-])c(CCC(=O)[O-])c6n5[Co-2]45N2C(=CC2=[N+]5C(=C6)C(CCC(=O)[O-])=C2CC(=O)[O-])[C@H]1CCC(=O)[O-])[C@@](C)(CC(=O)[O-])[C@@H]3CCC(=O)[O-]
- 2 x H(+) [hydron]: CHEBI:15378; formula H, charge 1; SMILES [H+]
Right side:
- sirohydrochlorin [sirohydrochlorin(8−)]: CHEBI:58351; formula C42H38N4O16, charge -8; SMILES C[C@@]1(CC(=O)[O-])c2cc3[nH]c(cc4nc(cc5[nH]c(cc(n2)[C@H]1CCC(=O)[O-])[C@@](C)(CC(=O)[O-])[C@@H]5CCC(=O)[O-])C(CC(=O)[O-])=C4CCC(=O)[O-])c(CCC(=O)[O-])c3CC(=O)[O-]
- Co(2+) [cobalt(2+)]: CHEBI:48828; formula Co, charge 2; SMILES [Co+2]
Reaction SMILES (left to right): C[C@@]1(CC(=O)[O-])/C2=C/C3=C(CC(=O)[O-])C(CCC(=O)[O-])=C4/C=C5/C(CCC(=O)[O-])=C(CC(=O)[O-])C6=[N+]5[Co-2]5(N43)N3/C(=C\6)[C@@H](CCC(=O)[O-])[C@](C)(CC(=O)[O-])/C3=C/C(=[N+]25)[C@H]1CCC(=O)[O-].[H+].[H+]>>C[C@@]1(CC(=O)[O-])/C2=C/C3=C(CC(=O)[O-])C(CCC(=O)[O-])=C(/C=C4\N=C(/C=C5\N/C(=C\C(=N2)[C@H]1CCC(=O)[O-])[C@@](C)(CC(=O)[O-])[C@@H]5CCC(=O)[O-])C(CC(=O)[O-])=C4CCC(=O)[O-])N3.[Co+2]
Status: approved, chemically balanced.

Enzymes curated in Swiss-Prot (25 proteins, 24 organisms):
- Archaeoglobus fulgidus (strain ATCC 49558 / DSM 4304 / JCM 9628 / NBRC 100126 / VC-16): cbiX (O29537; experimental; PMID:16835730)
- Methanosarcina barkeri (strain Fusaro / DSM 804): cbiX (P61816; experimental; PMID:12686546)
- Methanothermobacter thermautotrophicus (strain ATCC 29096 / DSM 1053 / JCM 10044 / NBRC 100330 / Delta H) (Methanobacterium thermoautotrophicum): cbiX (O27448; experimental; PMID:12686546)
- Nitratidesulfovibrio vulgaris (strain ATCC 29579 / DSM 644 / CCUG 34227 / NCIMB 8303 / VKM B-1760 / Hildenborough) (Desulfovibrio vulgaris): cbiKc (Q72CB8; experimental; PMID:18457416); cbiKp (Q72EC8; experimental; PMID:18457416)
- Halobacterium salinarum (strain ATCC 700922 / JCM 11081 / NRC-1) (Halobacterium halobium): cbiX (Q9HQM3)
- Methanocaldococcus jannaschii (strain ATCC 43067 / DSM 2661 / JAL-1 / JCM 10045 / NBRC 100440) (Methanococcus jannaschii): cbiX (Q58380; by sequence model)
- Methanococcoides burtonii (strain DSM 6242 / NBRC 107633 / OCM 468 / ACE-M): cbiX (Q12X56; by sequence model)
- Methanococcus aeolicus (strain ATCC BAA-1280 / DSM 17508 / OCM 812 / Nankai-3): cbiX (A6UWT5; by sequence model)
- Methanococcus maripaludis (strain DSM 14266 / JCM 13030 / NBRC 101832 / S2 / LL): cbiX (P61819; by sequence model)
- Methanopyrus kandleri (strain AV19 / DSM 6324 / JCM 9639 / NBRC 100938): cbiX (Q8TY77; by sequence model)
- Methanosarcina acetivorans (strain ATCC 35395 / DSM 2834 / JCM 12185 / C2A): cbiX (Q8TJZ5; by sequence model)
- Methanosarcina mazei (strain ATCC BAA-159 / DSM 3647 / Goe1 / Go1 / JCM 11833 / OCM 88) (Methanosarcina frisia): cbiX (Q8PZH6; by sequence model)
- Priestia megaterium (Bacillus megaterium): cbiX (O87690)
- Saccharolobus islandicus (strain L.S.2.15 / Lassen #1) (Sulfolobus islandicus): cbiX (C3MR05; by sequence model)
- Saccharolobus islandicus (strain M.14.25 / Kamchatka #1) (Sulfolobus islandicus): cbiX (C3MWZ3; by sequence model)
- Saccharolobus islandicus (strain M.16.27) (Sulfolobus islandicus): cbiX (C3MZ53; by sequence model)
- Saccharolobus islandicus (strain M.16.4 / Kamchatka #3) (Sulfolobus islandicus): cbiX (C4KID1; by sequence model)
- Saccharolobus islandicus (strain Y.G.57.14 / Yellowstone #1) (Sulfolobus islandicus): cbiX (C3N773; by sequence model)
- Saccharolobus islandicus (strain Y.N.15.51 / Yellowstone #2) (Sulfolobus islandicus): cbiX (C3NGG2; by sequence model)
- Saccharolobus solfataricus (strain ATCC 35092 / DSM 1617 / JCM 11322 / P2) (Sulfolobus solfataricus): cbiX (Q980A7; by sequence model)
- Salmonella typhimurium (strain LT2 / SGSC1412 / ATCC 700720): cbiK (Q05592; curator inference; PMID:10451360, PMID:9150215)
- Sulfolobus acidocaldarius (strain ATCC 33909 / DSM 639 / JCM 8929 / NBRC 15157 / NCIMB 11770): cbiX (Q4JAI2; by sequence model)
- Sulfurisphaera tokodaii (strain DSM 16993 / JCM 10545 / NBRC 100140 / 7) (Sulfolobus tokodaii): cbiX (Q975N6; by sequence model)
- Synechocystis sp. (strain ATCC 27184 / PCC 6803 / Kazusa): cbiX (Q55451)

Literature: PMID:12195810, PMID:12686546, PMID:10451360

Enzyme classification: EC 4.99.1.3, sirohydrochlorin cobaltochelatase
Gene Ontology function: GO:0016852 sirohydrochlorin cobaltochelatase activity
Cross-references: MetaCyc 4.99.1.3-RXN; KEGG R05807
Rhea entry RHEA:15893.
